Curated chemical-gene interactions, Comparative Toxicogenomics Database (part 2 of 4)
Organism: Rattus norvegicus

- [Permethrin co-treated with the compound] results in decreased methylation of DKC1 gene (PMID 33148267)
- [Permethrin co-treated with the compound] results in increased methylation of DKK2 gene (PMID 33148267)
- [Permethrin co-treated with the compound] results in decreased methylation of DLG2 gene (PMID 33148267)
- [Permethrin co-treated with the compound] results in increased methylation of DLL1 gene (PMID 33148267)
- [Permethrin co-treated with the compound] results in decreased methylation of DMKN gene (PMID 33148267)
- [Permethrin co-treated with the compound] results in decreased methylation of DMRTB1 gene (PMID 33148267)
- [Permethrin co-treated with the compound] results in decreased methylation of DNAH17 gene (PMID 33148267)
- [Permethrin co-treated with the compound] results in decreased methylation of DNAH7 gene (PMID 33148267)
- [Permethrin co-treated with the compound] results in increased methylation of DNAJB14 gene (PMID 33148267)
- [Permethrin co-treated with the compound] results in decreased methylation of DNAJC1 gene (PMID 33148267)
- [Pyridostigmine Bromide co-treated with the compound co-treated with Permethrin] results in increased expression of DNM2 mRNA (PMID 28659758)
- [Permethrin co-treated with the compound] results in decreased methylation of DOCK4 gene (PMID 33148267)
- [Permethrin co-treated with the compound] affects the methylation of DOCK9 gene (PMID 33148267)
- [Permethrin co-treated with the compound] results in increased methylation of DPF3 gene (PMID 33148267)
- [Permethrin co-treated with the compound] results in decreased methylation of DPP6 gene (PMID 33148267)
- [Permethrin co-treated with the compound] results in decreased methylation of DPT gene (PMID 33148267)
- [Permethrin co-treated with the compound] results in increased methylation of DPYD gene (PMID 33148267)
- [Permethrin co-treated with the compound] results in increased methylation of DPYSL2 gene (PMID 33148267)
- [Permethrin co-treated with the compound] results in decreased methylation of DSCAML1 gene (PMID 33148267)
- [Permethrin co-treated with the compound] results in decreased methylation of DST gene (PMID 33148267)
- [Permethrin co-treated with the compound] results in increased methylation of DTD1 gene (PMID 33148267)
- [Pyridostigmine Bromide co-treated with the compound co-treated with Permethrin] results in increased expression of DUOX2 mRNA (PMID 28659758)
- [Permethrin co-treated with the compound] results in increased methylation of DUSP5 gene (PMID 33148267)
- [Permethrin co-treated with the compound] results in decreased methylation of DUSP6 gene (PMID 33148267)
- [Permethrin co-treated with the compound] results in decreased methylation of DYNC2H1 gene (PMID 33148267)
- [Permethrin co-treated with the compound] results in increased methylation of DYSF gene (PMID 33148267)
- [Permethrin co-treated with the compound] results in increased methylation of EAF1 gene (PMID 33148267)
- [Permethrin co-treated with the compound] results in increased methylation of EBF3 gene (PMID 33148267)
- [Permethrin co-treated with the compound] results in increased methylation of EFCAB3 gene (PMID 33148267)
- [Permethrin co-treated with the compound] results in decreased methylation of EFCAB6 gene (PMID 33148267)
- [Permethrin co-treated with the compound] results in increased methylation of EFL1 gene (PMID 33148267)
- [Permethrin co-treated with the compound] results in increased methylation of EFNA5 gene (PMID 33148267)
- [Permethrin co-treated with the compound] results in decreased methylation of EHBP1 gene (PMID 33148267)
- [Permethrin co-treated with the compound] results in decreased methylation of EIF3E gene (PMID 33148267)
- [Permethrin co-treated with the compound] results in decreased methylation of EIF4B gene (PMID 33148267)
- [Permethrin co-treated with the compound] results in decreased methylation of EIF4ENIF1 gene (PMID 33148267)
- [Permethrin co-treated with the compound] results in increased methylation of ELAPOR2 gene (PMID 33148267)
- [Permethrin co-treated with the compound] results in decreased methylation of ELFN1 gene (PMID 33148267)
- [Permethrin co-treated with the compound] results in decreased methylation of ELK3 gene (PMID 33148267)
- [Permethrin co-treated with the compound] results in increased methylation of EMCN gene (PMID 33148267)
- [Permethrin co-treated with the compound] results in increased methylation of EML1 gene (PMID 33148267)
- [Permethrin co-treated with the compound] results in increased methylation of EML4 gene (PMID 33148267)
- [Permethrin co-treated with the compound] results in increased methylation of EML5 gene (PMID 33148267)
- [Permethrin co-treated with the compound] results in decreased methylation of ENOX1 gene (PMID 33148267)
- [Permethrin co-treated with the compound] results in increased methylation of ENPP6 gene (PMID 33148267)
- [Permethrin co-treated with the compound] results in decreased methylation of EPB41L3 gene (PMID 33148267)
- [Permethrin co-treated with the compound] results in increased methylation of EPB41L4A gene (PMID 33148267)
- [Permethrin co-treated with the compound] results in increased methylation of EPB41L5 gene (PMID 33148267)
- [Permethrin co-treated with the compound] results in decreased methylation of EPG5 gene (PMID 33148267)
- [Permethrin co-treated with the compound] results in decreased methylation of EPHA3 gene (PMID 33148267)
- [Permethrin co-treated with the compound] results in increased methylation of EPHB1 gene (PMID 33148267)
- [Permethrin co-treated with the compound] results in increased methylation of EPS15L1 gene (PMID 33148267)
- [Permethrin co-treated with the compound] results in decreased methylation of EPS8 gene (PMID 33148267)
- [Permethrin co-treated with the compound] results in decreased methylation of EPS8L1 gene (PMID 33148267)
- [Permethrin co-treated with the compound] results in increased methylation of ERC1 gene (PMID 33148267)
- [Permethrin co-treated with the compound] results in increased methylation of ERC2 gene (PMID 33148267)
- [Pyridostigmine Bromide co-treated with the compound co-treated with Permethrin] results in increased expression of ERCC6 mRNA (PMID 28659758)
- [Permethrin co-treated with the compound] results in decreased methylation of ERG gene (PMID 33148267)
- [Permethrin co-treated with the compound] results in decreased methylation of ERICH1 gene (PMID 33148267)
- [Permethrin co-treated with the compound] results in increased methylation of ERP44 gene (PMID 33148267)
- [Permethrin co-treated with the compound] results in increased methylation of ETV1 gene (PMID 33148267)
- [Permethrin co-treated with the compound] results in increased methylation of ETV6 gene (PMID 33148267)
- [Permethrin co-treated with the compound] results in increased methylation of EXOC2 gene (PMID 33148267)
- [Permethrin co-treated with the compound] results in increased methylation of EXOC4 gene (PMID 33148267)
- [Permethrin co-treated with the compound] results in increased methylation of EYA4 gene (PMID 33148267)
- [Permethrin co-treated with the compound] results in decreased methylation of F13A1 gene (PMID 33148267)
- [Permethrin co-treated with the compound] results in decreased methylation of FAM107B gene (PMID 33148267)
- [Permethrin co-treated with the compound] results in increased methylation of FAM124A gene (PMID 33148267)
- [Permethrin co-treated with the compound] results in increased methylation of FAM13C gene (PMID 33148267)
- [Permethrin co-treated with the compound] results in increased methylation of FAM20A gene (PMID 33148267)
- [Permethrin co-treated with the compound] results in decreased methylation of FAM227A gene (PMID 33148267)
- [Permethrin co-treated with the compound] results in decreased methylation of FANCA gene (PMID 33148267)
- [Permethrin co-treated with the compound] results in decreased methylation of FARP1 gene (PMID 33148267)
- [Permethrin co-treated with the compound] results in decreased methylation of FAT3 gene (PMID 33148267)
- [Permethrin co-treated with the compound] affects the methylation of FBLN1 gene (PMID 33148267)
- [Permethrin co-treated with the compound] results in decreased methylation of FBXL17 gene (PMID 33148267)
- [Permethrin co-treated with the compound] results in decreased methylation of FBXO15 gene (PMID 33148267)
- [Permethrin co-treated with the compound] results in increased methylation of FCGBPL1 gene (PMID 33148267)
- [Permethrin co-treated with the compound] results in increased methylation of FGF1 gene (PMID 33148267)
- [Permethrin co-treated with the compound] results in decreased methylation of FGF2 gene (PMID 33148267)
- [Pyridostigmine Bromide co-treated with the compound co-treated with Permethrin] results in increased expression of and results in increased secretion of FGF2 protein (PMID 28659758)
- [Permethrin co-treated with the compound] results in decreased methylation of FGFR2 gene (PMID 33148267)
- [Permethrin co-treated with the compound] results in increased methylation of FIGN gene (PMID 33148267)
- [Permethrin co-treated with the compound] results in increased methylation of FKBP9 gene (PMID 33148267)
- [Permethrin co-treated with the compound] results in increased methylation of FLACC1 gene (PMID 33148267)
- [Pyridostigmine Bromide co-treated with the compound co-treated with Permethrin] results in increased expression of FMO2 mRNA (PMID 28659758)
- [Permethrin co-treated with the compound] results in increased methylation of FMO6 gene (PMID 33148267)
- [Permethrin co-treated with the compound] results in decreased methylation of FNDC3B gene (PMID 33148267)
- [Permethrin co-treated with the compound] results in decreased methylation of FOXN3 gene (PMID 33148267)
- [Permethrin co-treated with the compound] results in decreased methylation of FRMD5 gene (PMID 33148267)
- [Permethrin co-treated with the compound] results in increased methylation of FRRS1L gene (PMID 33148267)
- [Permethrin co-treated with the compound] results in decreased methylation of FRS3 gene (PMID 33148267)
- [Permethrin co-treated with the compound] results in decreased methylation of FRY gene (PMID 33148267)
- [Permethrin co-treated with the compound] results in decreased methylation of FSHR gene (PMID 33148267)
- [Permethrin co-treated with the compound] results in decreased methylation of FSTL4 gene (PMID 33148267)
- [Permethrin co-treated with the compound] results in increased methylation of FUT9 gene (PMID 33148267)
- [Permethrin co-treated with the compound] affects the methylation of GABBR2 gene (PMID 33148267)
- [Permethrin co-treated with the compound] results in decreased methylation of GABPA gene (PMID 33148267)
- [Permethrin co-treated with the compound] results in increased methylation of GABRB1 gene (PMID 33148267)
- [Permethrin co-treated with the compound] results in increased methylation of GAL3ST3 gene (PMID 33148267)
- [Permethrin co-treated with the compound] results in decreased methylation of GALNT17 gene (PMID 33148267)
- [Permethrin co-treated with the compound] results in decreased methylation of GARS1 gene (PMID 33148267)
- [Permethrin co-treated with the compound] results in decreased methylation of GBE1 gene (PMID 33148267)
- [Pyridostigmine Bromide co-treated with the compound co-treated with Permethrin] results in increased expression of GCLC mRNA (PMID 28659758)
- [Permethrin co-treated with the compound] results in decreased methylation of GDPD5 gene (PMID 33148267)
- [Permethrin co-treated with the compound] results in decreased methylation of GEMIN5 gene (PMID 33148267)
- [the compound co-treated with Permethrin] results in increased expression of GFAP protein (PMID 11681848)
- [Permethrin co-treated with the compound] results in decreased methylation of GFOD1 gene (PMID 33148267)
- [Permethrin co-treated with the compound] results in decreased methylation of GHITM gene (PMID 33148267)
- [Permethrin co-treated with the compound] results in decreased methylation of GHR gene (PMID 33148267)
- [Permethrin co-treated with the compound] results in increased methylation of GIMAP8 gene (PMID 33148267)
- [Permethrin co-treated with the compound] results in increased methylation of GLDC gene (PMID 33148267)
- [Permethrin co-treated with the compound] results in decreased methylation of GLIS3 gene (PMID 33148267)
- [Permethrin co-treated with the compound] results in increased methylation of GLP1R gene (PMID 33148267)
- [Pyridostigmine Bromide co-treated with the compound co-treated with Permethrin] results in increased expression of GLYR1 mRNA (PMID 28659758)
- [Permethrin co-treated with the compound] results in increased methylation of GMDS gene (PMID 33148267)
- [Permethrin co-treated with the compound] results in decreased methylation of GOLPH3 gene (PMID 33148267)
- [Permethrin co-treated with the compound] results in decreased methylation of GPAM gene (PMID 33148267)
- [Permethrin co-treated with the compound] results in increased methylation of GPAT4 gene (PMID 33148267)
- [Permethrin co-treated with the compound] results in increased methylation of GPC6 gene (PMID 33148267)
- [Permethrin co-treated with the compound] results in increased methylation of GPR155 gene (PMID 33148267)
- [Permethrin co-treated with the compound] results in decreased methylation of GPR37 gene (PMID 33148267)
- [Permethrin co-treated with the compound] results in decreased methylation of GPSM2 gene (PMID 33148267)
- [Pyridostigmine Bromide co-treated with the compound co-treated with Permethrin] results in increased expression of GPX3 mRNA (PMID 28659758)
- [Pyridostigmine Bromide co-treated with the compound co-treated with Permethrin] results in increased expression of GPX4 mRNA (PMID 28659758)
- [Pyridostigmine Bromide co-treated with the compound co-treated with Permethrin] results in increased expression of GPX6 mRNA (PMID 28659758)
- [Pyridostigmine Bromide co-treated with the compound co-treated with Permethrin] results in increased expression of GPX7 mRNA (PMID 28659758)
- [Permethrin co-treated with the compound] results in increased methylation of GRAMD2B gene (PMID 33148267)
- [Permethrin co-treated with the compound] results in decreased methylation of GRIA1 gene (PMID 33148267)
- [Permethrin co-treated with the compound] results in decreased methylation of GRIA4 gene (PMID 33148267)
- [Permethrin co-treated with the compound] results in decreased methylation of GRID1 gene (PMID 33148267)
- [Permethrin co-treated with the compound] results in decreased methylation of GRIP2 gene (PMID 33148267)
- [Permethrin co-treated with the compound] results in decreased methylation of GRM7 gene (PMID 33148267)
- [Permethrin co-treated with the compound] affects the methylation of GRM8 gene (PMID 33148267)
- [Permethrin co-treated with the compound] results in increased methylation of GSAP gene (PMID 33148267)
- [Pyridostigmine Bromide co-treated with the compound co-treated with Permethrin] results in increased expression of GSR mRNA (PMID 28659758)
- [Permethrin co-treated with the compound] results in decreased methylation of GSS gene (PMID 33148267)
- [Pyridostigmine Bromide co-treated with the compound co-treated with Permethrin] results in increased expression of GSTK1 mRNA (PMID 28659758)
- [Pyridostigmine Bromide co-treated with the compound co-treated with Permethrin] results in increased expression of GSTP1 mRNA (PMID 28659758)
- [Permethrin co-treated with the compound] results in decreased methylation of GTDC1 gene (PMID 33148267)
- [Permethrin co-treated with the compound] results in increased methylation of GUCY2C gene (PMID 33148267)
- [Permethrin co-treated with the compound] results in decreased methylation of GULP1 gene (PMID 33148267)
- [Permethrin co-treated with the compound] results in increased methylation of GXYLT2 gene (PMID 33148267)
- [Permethrin co-treated with the compound] results in decreased methylation of HAO1 gene (PMID 33148267)
- [Permethrin co-treated with the compound] results in decreased methylation of HEATR5B gene (PMID 33148267)
- [Permethrin co-treated with the compound] results in increased methylation of HECW1 gene (PMID 33148267)
- [Permethrin co-treated with the compound] results in decreased methylation of HELQ gene (PMID 33148267)
- [Permethrin co-treated with the compound] results in increased methylation of HERC2 gene (PMID 33148267)
- [Permethrin co-treated with the compound] results in decreased methylation of HERC3 gene (PMID 33148267)
- [Permethrin co-treated with the compound] results in increased methylation of HERPUD2 gene (PMID 33148267)
- [Permethrin co-treated with the compound] results in decreased methylation of HEXB gene (PMID 33148267)
- [Permethrin co-treated with the compound] results in increased methylation of HFM1 gene (PMID 33148267)
- [Permethrin co-treated with the compound] results in increased methylation of HHAT gene (PMID 33148267)
- [Permethrin co-treated with the compound] results in increased methylation of HLCS gene (PMID 33148267)
- [Permethrin co-treated with the compound] results in decreased methylation of HLF gene (PMID 33148267)
- [Permethrin co-treated with the compound] results in increased methylation of HMGN3 gene (PMID 33148267)
- [Pyridostigmine Bromide co-treated with the compound co-treated with Permethrin] results in increased expression of HMOX1 mRNA (PMID 28659758)
- [Permethrin co-treated with the compound] results in decreased methylation of HOMER2 gene (PMID 33148267)
- [Permethrin co-treated with the compound] results in decreased methylation of HOMER3 gene (PMID 33148267)
- [Permethrin co-treated with the compound] results in decreased methylation of HPCAL1 gene (PMID 33148267)
- [Permethrin co-treated with the compound] results in increased methylation of HPS3 gene (PMID 33148267)
- [Permethrin co-treated with the compound] affects the methylation of HS6ST3 gene (PMID 33148267)
- [Permethrin co-treated with the compound] results in decreased methylation of HSF2BP gene (PMID 33148267)
- [Permethrin co-treated with the compound] results in decreased methylation of HTR4 gene (PMID 33148267)
- [Permethrin co-treated with the compound] results in decreased methylation of HYDIN gene (PMID 33148267)
- [Pyridostigmine Bromide co-treated with the compound co-treated with Permethrin] results in increased expression of ICE2 mRNA (PMID 28659758)
- [Permethrin co-treated with the compound] results in increased methylation of IDE gene (PMID 33148267)
- [Pyridostigmine Bromide co-treated with the compound co-treated with Permethrin] results in increased expression of IDH1 mRNA (PMID 28659758)
- [Permethrin co-treated with the compound] results in decreased methylation of IFNL1 gene (PMID 33148267)
- [Pyridostigmine Bromide co-treated with the compound co-treated with Permethrin] results in increased expression of IFT172 mRNA (PMID 28659758)
- [Permethrin co-treated with the compound] results in decreased methylation of IGF1R gene (PMID 33148267)
- [Permethrin co-treated with the compound] results in increased methylation of IGHM gene (PMID 33148267)
- [Permethrin co-treated with the compound] results in increased methylation of IGSF11 gene (PMID 33148267)
- [Permethrin co-treated with the compound] results in decreased methylation of IGSF21 gene (PMID 33148267)
- [Permethrin co-treated with the compound] results in increased methylation of IGSF9B gene (PMID 33148267)
- [Permethrin co-treated with the compound] results in increased methylation of IKZF1 gene (PMID 33148267)
- [Pyridostigmine Bromide co-treated with the compound co-treated with Permethrin] results in decreased expression of IL10 mRNA (PMID 28659758)
- [Pyridostigmine Bromide co-treated with the compound co-treated with Permethrin] results in increased expression of and results in increased secretion of IL15 protein (PMID 28659758)
- [Permethrin co-treated with the compound] results in increased methylation of IL15RA gene (PMID 33148267)
- [Pyridostigmine Bromide co-treated with the compound co-treated with Permethrin] results in increased expression of and results in increased secretion of IL1A protein (PMID 28659758)
- [Pyridostigmine Bromide co-treated with the compound co-treated with Permethrin] results in increased expression of IL1A mRNA (PMID 28659758)
- [Pyridostigmine Bromide co-treated with the compound co-treated with Permethrin] results in increased expression of and results in increased secretion of IL1B protein (PMID 28659758)
- [Permethrin co-treated with the compound] results in decreased methylation of IL1RAP gene (PMID 33148267)
- [Permethrin co-treated with the compound] results in decreased methylation of IL20 gene (PMID 33148267)
- [Permethrin co-treated with the compound] results in increased methylation of IL20RA gene (PMID 33148267)
- [Pyridostigmine Bromide co-treated with the compound co-treated with Permethrin] results in decreased expression of IL4 mRNA (PMID 28659758)
- [Pyridostigmine Bromide co-treated with the compound co-treated with Permethrin] results in increased expression of and results in increased secretion of IL5 protein (PMID 28659758)
- [Pyridostigmine Bromide co-treated with the compound co-treated with Permethrin] results in increased expression of and results in increased secretion of IL6 protein (PMID 28659758)
- [Pyridostigmine Bromide co-treated with the compound co-treated with Permethrin] results in increased expression of IL6 mRNA (PMID 28659758)
- [Permethrin co-treated with the compound] results in increased methylation of ING1 gene (PMID 33148267)
- [Permethrin co-treated with the compound] affects the methylation of IQCF3 gene (PMID 33148267)
- [Permethrin co-treated with the compound] results in decreased methylation of IQCK gene (PMID 33148267)
- [Permethrin co-treated with the compound] affects the methylation of IQGAP2 gene (PMID 33148267)
- [Permethrin co-treated with the compound] results in decreased methylation of IQSEC3 gene (PMID 33148267)
- [Permethrin co-treated with the compound] results in increased methylation of IRF2BP2 gene (PMID 33148267)
- [Permethrin co-treated with the compound] results in increased methylation of ITK gene (PMID 33148267)
- [Permethrin co-treated with the compound] results in increased methylation of ITLN1 gene (PMID 33148267)
- [Permethrin co-treated with the compound] results in decreased methylation of ITSN2 gene (PMID 33148267)
- [Permethrin co-treated with the compound] results in increased methylation of JAKMIP2 gene (PMID 33148267)
- [Permethrin co-treated with the compound] results in decreased methylation of JPH3 gene (PMID 33148267)
- [Permethrin co-treated with the compound] results in decreased methylation of KALRN gene (PMID 33148267)
- [Permethrin co-treated with the compound] results in decreased methylation of KAT6B gene (PMID 33148267)
- [Permethrin co-treated with the compound] results in decreased methylation of KATNAL2 gene (PMID 33148267)
- [Permethrin co-treated with the compound] results in decreased methylation of KAZN gene (PMID 33148267)
- [Permethrin co-treated with the compound] results in increased methylation of KBTBD3 gene (PMID 33148267)
- [Permethrin co-treated with the compound] results in increased methylation of KCNAB2 gene (PMID 33148267)
- [Permethrin co-treated with the compound] results in increased methylation of KCNG2 gene (PMID 33148267)
- [Permethrin co-treated with the compound] results in decreased methylation of KCNH8 gene (PMID 33148267)
- [Permethrin co-treated with the compound] results in decreased methylation of KCNIP4 gene (PMID 33148267)
- [Permethrin co-treated with the compound] results in increased methylation of KCNJ12 gene (PMID 33148267)
- [Permethrin co-treated with the compound] results in increased methylation of KCNJ5 gene (PMID 33148267)
- [Permethrin co-treated with the compound] results in decreased methylation of KCNK2 gene (PMID 33148267)
- [Permethrin co-treated with the compound] results in increased methylation of KCNK3 gene (PMID 33148267)
- [Permethrin co-treated with the compound] results in decreased methylation of KCNN4 gene (PMID 33148267)
- [Permethrin co-treated with the compound] results in decreased methylation of KCNU1 gene (PMID 33148267)
- [Permethrin co-treated with the compound] results in decreased methylation of KCTD15 gene (PMID 33148267)
- [Permethrin co-treated with the compound] results in increased methylation of KCTD6 gene (PMID 33148267)
- [Permethrin co-treated with the compound] results in decreased methylation of KDM4A gene (PMID 33148267)
- [Permethrin co-treated with the compound] results in increased methylation of KDSR gene (PMID 33148267)
- [Permethrin co-treated with the compound] results in decreased methylation of KGD4 gene (PMID 33148267)
- [Permethrin co-treated with the compound] results in increased methylation of KIAA1328 gene (PMID 33148267)
- [Permethrin co-treated with the compound] results in decreased methylation of KIF13A gene (PMID 33148267)
- [Permethrin co-treated with the compound] results in decreased methylation of KIF21A gene (PMID 33148267)
- [Permethrin co-treated with the compound] results in decreased methylation of KIF5C gene (PMID 33148267)
- [Permethrin co-treated with the compound] results in decreased methylation of KIF6 gene (PMID 33148267)
- [Permethrin co-treated with the compound] results in decreased methylation of KITLG gene (PMID 33148267)
- [Permethrin co-treated with the compound] results in decreased methylation of KIZ gene (PMID 33148267)
- [Permethrin co-treated with the compound] results in decreased methylation of KLC1 gene (PMID 33148267)
- [Permethrin co-treated with the compound] results in decreased methylation of KLF12 gene (PMID 33148267)
- [Permethrin co-treated with the compound] results in decreased methylation of KLHL5 gene (PMID 33148267)
- [Permethrin co-treated with the compound] results in decreased methylation of KLK5 gene (PMID 33148267)
- [Permethrin co-treated with the compound] results in decreased methylation of KLRB1 gene (PMID 33148267)
- [Permethrin co-treated with the compound] results in increased methylation of KLRB1B gene (PMID 33148267)
- [Permethrin co-treated with the compound] results in decreased methylation of KRT20 gene (PMID 33148267)
- [Permethrin co-treated with the compound] results in decreased methylation of KSR1 gene (PMID 33148267)
- [Permethrin co-treated with the compound] affects the methylation of KSR2 gene (PMID 33148267)
- [Permethrin co-treated with the compound] results in increased methylation of KYNU gene (PMID 33148267)
- [Permethrin co-treated with the compound] results in increased methylation of LAMA2 gene (PMID 33148267)
- [Permethrin co-treated with the compound] results in decreased methylation of LAMC3 gene (PMID 33148267)
- [Permethrin co-treated with the compound] affects the methylation of LARGE1 gene (PMID 33148267)
- [Permethrin co-treated with the compound] results in increased methylation of LAX1 gene (PMID 33148267)
- [Permethrin co-treated with the compound] results in decreased methylation of LBHD2 gene (PMID 33148267)
- [Permethrin co-treated with the compound] results in decreased methylation of LCORL gene (PMID 33148267)
- [Permethrin co-treated with the compound] results in decreased methylation of LDLRAD3 gene (PMID 33148267)
- [Permethrin co-treated with the compound] results in decreased methylation of LDLRAD4 gene (PMID 33148267)
- [Permethrin co-treated with the compound] results in decreased methylation of LEFTY1 gene (PMID 33148267)
- [Permethrin co-treated with the compound] results in decreased methylation of LGALS3 gene (PMID 33148267)
- [Pyridostigmine Bromide co-treated with the compound co-treated with Permethrin] results in increased expression of LHPP mRNA (PMID 28659758)
- [Permethrin co-treated with the compound] results in increased methylation of LIMA1 gene (PMID 33148267)
- [Permethrin co-treated with the compound] results in increased methylation of LMO7 gene (PMID 33148267)
- [Permethrin co-treated with the compound] results in increased methylation of LMOD1 gene (PMID 33148267)
- [Permethrin co-treated with the compound] results in decreased methylation of LONRF2 gene (PMID 33148267)
- [Permethrin co-treated with the compound] results in decreased methylation of LOX gene (PMID 33148267)
- [Permethrin co-treated with the compound] affects the methylation of LOXHD1 gene (PMID 33148267)
- [Permethrin co-treated with the compound] results in decreased methylation of LPCAT3 gene (PMID 33148267)
- [Permethrin co-treated with the compound] affects the methylation of LPP gene (PMID 33148267)
- [Permethrin co-treated with the compound] results in decreased methylation of LRP5 gene (PMID 33148267)
- [Permethrin co-treated with the compound] affects the methylation of LRRC4C gene (PMID 33148267)
- [Permethrin co-treated with the compound] results in decreased methylation of LRRC74B gene (PMID 33148267)
- [Permethrin co-treated with the compound] results in decreased methylation of LRRC8A gene (PMID 33148267)
- [Permethrin co-treated with the compound] results in increased methylation of LRRK2 gene (PMID 33148267)
- [Permethrin co-treated with the compound] results in decreased methylation of LSAMP gene (PMID 33148267)

Compound: DEET (MeSH D003671)
